Pathway figure: TIGIT as a Promising Therapeutic Target in Autoimmune Diseases
Paper: TIGIT as a Promising Therapeutic Target in Autoimmune Diseases. Chenran Yue, et al. Front Immunol. 2022;13:911919. PMC9203892, F3
Text mining of the figure suggests these Homo sapiens genes: APC, TIGIT, CD226, CD80, CD28
Text mining of the figure suggests these Mus musculus genes: Apc, Tigit, Cd226, Cd80, Cd28

Caption: Therapeutic intervention by enforcing CD155-TIGIT axis. The current strategies are being investigated to block autoreactive T cell responses via TIGIT signaling pathway: recombinant TIGIT-Ig fusion protein; TIGIT overexpression; agonist anti-TIGIT Ab, and recombinant CD155. In addition, antagonistic anti-CD226 Ab could also inhibit the stimulatory function of T cells.
